MNXR205065: reaction in the MetaNetX namespace

Reaction: adrenic acid [side 1] + H(+) [side 2] + ADP [side 2] + phosphate [side 2] = adrenic acid [side 2] + ATP [side 2] + H2O [side 2]
Mass and charge balanced. Transport between compartments.
Compounds:
- adrenic acid (MNXM1560555; vmhM:adrn), C22H35O2, charge -1, SMILES CCCCC/C=C\CC=CC/C=C\C/C=C\CCCCCC(=O)[O-]
- H(+) (MNXM1; mnx:PROTON), H, charge 1, SMILES [H+]
- ADP (MNXM40333; chebi:456216), C10H12N5O10P2, charge -3, SMILES NC1=NC=NC2=C1N=CN2[C@@H]1O[C@H](COP(=O)([O-])OP(=O)([O-])[O-])[C@@H](O)[C@H]1O
- phosphate (MNXM9; chebi:43474), HO4P, charge -2, SMILES [H]OP(=O)([O-])[O-]
- ATP (MNXM3; chebi:30616), C10H12N5O13P3, charge -4, SMILES NC1=NC=NC2=C1N=CN2[C@@H]1O[C@H](COP(=O)([O-])OP(=O)([O-])OP(=O)([O-])[O-])[C@@H](O)[C@H]1O
- H2O (WATER; mnx:WATER), H2O, charge 0, SMILES [H]O[H]

The same reaction in each source database:
- VMH HMR_0415: Water [cytosol] + ATP [cytosol] + adrenic acid [cytosol] => h [cytosol] + ADP [cytosol] + hydrogenphosphate [cytosol] + adrenic acid [extracellular]
